Regulation of signal pathways in osteoclastogenesis
Pathogenic Mechanisms of Myeloma Bone Disease and Possible Roles for NRF2. Chia-Hung Yen, et al. Int J Mol Sci. 2020 Sep;21(18):6723. PMC7555756, F3

The regulation of signal pathways in osteoclastogenesis. In osteoclast (OC) differentiation, the RANKL/RANK pathway that regulate the downstream intracellular markers such as mitogen-activated protein kinases (MAPKs), c-Fos, and NF-κB, which contribute the OC maturation. In the pathway, NRF2 could reduce the osteoclastogenesis by ROS inhibition.

Candidate Homo sapiens genes, from OCR of the figure and alias matching: LEP, TNFSF11, IL6, TNFRSF11A, TNFRSF11B, KEAP1, NFKB1, NFKB2, REL, RELA, RELB, FOS, NFATC1
